# CSNK1A1
Type: protein
Organism: Homo sapiens
Identifier: P48729
Protein name: Casein kinase I isoform alpha

Curated causal relations that act on it:
1. FAM83A (Scaffolding CK1 anchoring protein A) up-regulates the quantity of CSNK1A1 by binding.
  Evidence (PMID 29789297; Homo sapiens, HEK-293 cell): We identified members of the FAM83 family of proteins as partners of CK1 in cells. All eight members of the FAM83 family (FAM83A–H) interacted with the α and α-like isoforms of CK1; FAM83A, -B, -E, and -H also interacted with the δ and ε isoforms of CK1. The intrinsic catalytic activity of CK1 is not affected by or required for the association of CK1 with FAM83 proteins. Our findings imply that the DUF1669 domains of FAM83 proteins anchor CK1 α, α-like, δ, and ε isoforms in specific subcellular compartments and potentially mediate their association with substrates.
2. FAM83B (Scaffolding CK1 anchoring protein B) up-regulates the quantity of CSNK1A1 by binding.
  Evidence (PMID 29789297; Homo sapiens, HEK-293 cell): We identified members of the FAM83 family of proteins as partners of CK1 in cells. All eight members of the FAM83 family (FAM83A–H) interacted with the α and α-like isoforms of CK1; FAM83A, -B, -E, and -H also interacted with the δ and ε isoforms of CK1. The intrinsic catalytic activity of CK1 is not affected by or required for the association of CK1 with FAM83 proteins. Our findings imply that the DUF1669 domains of FAM83 proteins anchor CK1 α, α-like, δ, and ε isoforms in specific subcellular compartments and potentially mediate their association with substrates.
3. FAM83C (Scaffolding CK1 anchoring protein C) up-regulates the quantity of CSNK1A1 by binding.
  Evidence (PMID 29789297; Homo sapiens, HEK-293 cell): We identified members of the FAM83 family of proteins as partners of CK1 in cells. All eight members of the FAM83 family (FAM83A–H) interacted with the α and α-like isoforms of CK1; FAM83A, -B, -E, and -H also interacted with the δ and ε isoforms of CK1. The intrinsic catalytic activity of CK1 is not affected by or required for the association of CK1 with FAM83 proteins. Our findings imply that the DUF1669 domains of FAM83 proteins anchor CK1 α, α-like, δ, and ε isoforms in specific subcellular compartments and potentially mediate their association with substrates.
4. FAM83D (Scaffolding CK1 anchoring protein D) up-regulates the quantity of CSNK1A1 by binding.
  Evidence (PMID 29789297; Homo sapiens, HEK-293 cell): We identified members of the FAM83 family of proteins as partners of CK1 in cells. All eight members of the FAM83 family (FAM83A–H) interacted with the α and α-like isoforms of CK1; FAM83A, -B, -E, and -H also interacted with the δ and ε isoforms of CK1. The intrinsic catalytic activity of CK1 is not affected by or required for the association of CK1 with FAM83 proteins. Our findings imply that the DUF1669 domains of FAM83 proteins anchor CK1 α, α-like, δ, and ε isoforms in specific subcellular compartments and potentially mediate their association with substrates.
5. FAM83E (Scaffolding CK1 anchoring protein E) up-regulates the quantity of CSNK1A1 by binding.
  Evidence (PMID 29789297; Homo sapiens, HEK-293 cell): We identified members of the FAM83 family of proteins as partners of CK1 in cells. All eight members of the FAM83 family (FAM83A–H) interacted with the α and α-like isoforms of CK1; FAM83A, -B, -E, and -H also interacted with the δ and ε isoforms of CK1. The intrinsic catalytic activity of CK1 is not affected by or required for the association of CK1 with FAM83 proteins. Our findings imply that the DUF1669 domains of FAM83 proteins anchor CK1 α, α-like, δ, and ε isoforms in specific subcellular compartments and potentially mediate their association with substrates.
6. FAM83F (Scaffolding CK1 anchoring protein F) up-regulates the quantity of CSNK1A1 by binding.
  Evidence (PMID 29789297; Homo sapiens, HEK-293 cell): We identified members of the FAM83 family of proteins as partners of CK1 in cells. All eight members of the FAM83 family (FAM83A–H) interacted with the α and α-like isoforms of CK1; FAM83A, -B, -E, and -H also interacted with the δ and ε isoforms of CK1. The intrinsic catalytic activity of CK1 is not affected by or required for the association of CK1 with FAM83 proteins. Our findings imply that the DUF1669 domains of FAM83 proteins anchor CK1 α, α-like, δ, and ε isoforms in specific subcellular compartments and potentially mediate their association with substrates.
7. FAM83G (Scaffolding CK1 anchoring protein G) up-regulates the quantity of CSNK1A1 by binding.
  Evidence (PMID 29789297; Homo sapiens, HEK-293 cell): We identified members of the FAM83 family of proteins as partners of CK1 in cells. All eight members of the FAM83 family (FAM83A–H) interacted with the α and α-like isoforms of CK1; FAM83A, -B, -E, and -H also interacted with the δ and ε isoforms of CK1. The intrinsic catalytic activity of CK1 is not affected by or required for the association of CK1 with FAM83 proteins. Our findings imply that the DUF1669 domains of FAM83 proteins anchor CK1 α, α-like, δ, and ε isoforms in specific subcellular compartments and potentially mediate their association with substrates.
8. FAM83H (Scaffolding CK1 anchoring protein H) up-regulates the quantity of CSNK1A1 by binding.
  Evidence (PMID 29789297; Homo sapiens, HEK-293 cell): We identified members of the FAM83 family of proteins as partners of CK1 in cells. All eight members of the FAM83 family (FAM83A–H) interacted with the α and α-like isoforms of CK1; FAM83A, -B, -E, and -H also interacted with the δ and ε isoforms of CK1. The intrinsic catalytic activity of CK1 is not affected by or required for the association of CK1 with FAM83 proteins. Our findings imply that the DUF1669 domains of FAM83 proteins anchor CK1 α, α-like, δ, and ε isoforms in specific subcellular compartments and potentially mediate their association with substrates.
9. lenalidomide (chemical) destabilizes CSNK1A1 (indirect).
  Evidence (PMID 26131937; Homo sapiens, KG-1 cell): We demonstrate that lenalidomide induces the ubiquitination of casein kinase 1A1 (CK1a) by the E3 ubiquitin ligase CUL4–RBX1–DDB1–CRBN (known as CRL4CRBN)
10. Cullin4-RBX1-DDB1 (complex: RBX1, CUL4A, DDB1, CRBN) destabilizes CSNK1A1 by ubiquitination.
  Evidence (PMID 26131937; Homo sapiens, KG-1 cell): We demonstrate that lenalidomide induces the ubiquitination of casein kinase 1A1 (CK1a) by the E3 ubiquitin ligase CUL4–RBX1–DDB1–CRBN (known as CRL4CRBN)